noc3l (ZFIN:ZDB-GENE-030131-9878)
GO-CAM causal activity model. Organism: Danio rerio.

Annotated activities:
- noc3l acts causally upstream of or within regulation of lipid metabolic process [mutant phenotype: PMID 19097072]
- noc3l acts causally upstream of or within muscle organ development [mutant phenotype: PMID 19097072]
Other statements:
- noc3l (located in nucleus) [direct assay: PMID 19097072]